Protein network analysis of hits reveals multiple connections between signaling molecules and Golgi proteins
RNAi screening reveals a large signaling network controlling the Golgi apparatus in human cells. Joanne Chia, et al. Mol Syst Biol. 2012;8:629-629. PMC3542528, F4

Protein network analysis of hits reveals multiple connections between signaling molecules and Golgi proteins. (A) A map of 111 hit kinases on the phylogenetic tree of kinases. (B) Step-wise construction of the Golgi regulatory network. In all, 413 of the 854 proteins localized at the Golgi in the GO database are also found in the Phosphosite plus database. A functional filter using Biological Process GO yields 135 phosphorylated proteins present at the Golgi and functioning in membrane trafficking. Using protein–protein interaction information from 3 databases (String, Pathway Studio and HPRD), 37 of these Golgi Proteins were reported to have a direct interaction with 86 hits. (C) A preliminary map of the Golgi regulatory network arranged based on available Cellular Compartment GO for all 123 genes.

Automatic matches of the figure's words to Homo sapiens gene names (unchecked): MARK2, MARK4, DAPK1, TSSK2, MELK, CDKL2, NLK, PRKX, RPS6KB1, PRKCE, SRPK2, SRPK1, MAP3K2, GCK, MST1, NRBP1, NRBP2, TEC, VRK3, CDC7, TBCA, ERBB3, FLT3, CSNK1G2, RIPK2, CCK, FGFR2, CXCL10, AXL, EPHA1, GAP43, HCK, TGFBR1, DGKD, NPR2, PTPRU, PTPRA, DGKZ, PTPRF, CAV2, STX7, AK7, KIF20A, SNAP25, LCP2, BMX, GABARAPL2, GOLGB1, YWHAH, OSBP, GBP1, COPB2, PPP2CA, HK1, FBP2, GJA1, AURKB, BUB1, DUSP22, MAP2K7, DUSP2, NEK11, NEK2
